Light‐Sensitive Phenacyl Crosslinked Dextran Hydrogels for Controlled Delivery
Light‐Sensitive Phenacyl Crosslinked Dextran Hydrogels for Controlled Delivery . Tobias G. Brevé, et al. Chemistry. 2022 Feb 19;28(10):e202103523. PMC9306828, SF1

Synthetic pathway for the 6‐step synthesis of bis‐azide crosslinker C1, starting from parahydroxy phenacyl (pHp) 1.
